Organism: Homo sapiens
Location: Nucleus; Cytoplasm
General function: Involved in transcription regulator activity
Specific function: Ligand-activated transcriptional activator. Binds to the XRE promoter region of genes it activates. Activates the expression of multiple phase I and II xenobiotic chemical metabolizing enzyme genes (such as the CYP1A1 gene). Mediates biochemical and toxic effects of halogenated aromatic hydrocarbons. Involved in cell-cycle regulation. Likely to play an important role in the development and maturation of many tissues
Domains: PAS (PF00989), HLH (PF00010), PAS_3 (PF08447)

Associated metabolites
Cyclic AMP; Mexiletine (PMID 17327465); Nimodipine (PMID 17327465); Flutamide (PMID 17327465); Leflunomide (PMID 20957046, 17327465)

Gene Ontology
Function: molecular transducer activity; signal transducer activity; transcription regulator activity
Process: signal transduction; regulation of cellular process; biological regulation; regulation of biological process; regulation of metabolic process; regulation of macromolecule metabolic process; regulation of gene expression; regulation of transcription; regulation of transcription, dna-dependent

References
PMID 15489334, PMID 12690205, PMID 12853948, PMID 10739168, PMID 8393992, PMID 8246913, PMID 7883760, PMID 16696038, PMID 7515333, PMID 7961644, PMID 10395741, PMID 11259615, PMID 12213388, PMID 12215427, PMID 16582008, PMID 12213390, PMID 7550366, PMID 11698344, PMID 11689007

Protein: Aryl hydrocarbon receptor (gene AHR, UniProt P35869, HMDBP01861, locus 7p15); also called Ah receptor, AhR, Class E basic helix-loop-helix protein 76, bHLHe76